Pathway figure: Targeting DNA Damage Repair and Immune Checkpoint Proteins for Optimizing the Treatment of Endometrial Cancer
Paper: Targeting DNA Damage Repair and Immune Checkpoint Proteins for Optimizing the Treatment of Endometrial Cancer. Xing Bian, et al. Pharmaceutics. 2023 Sep;15(9):2241. PMC10536053, F4
Text mining of the figure suggests these Homo sapiens genes: SSB, RAD50, ATR, WEE1, CDK1, CDK2, ATM, IL15, TBK1, IRF3, CGAS, CCL5, CXCL10

Caption: DNA damage repair blockade stimulates innate antitumor immunity via the cGAS-STING pathway. Upon DNA damage, DNA repair proteins are recruited to DNA damage sites for DNA repair. Inhibition of components of the repair pathway leads to cell-cycle checkpoint abrogation and inappropriate mitotic entry, and ultimately, induces mitotic catastrophe. In addition to being cytotoxic, DDR inhibitors exhibit antitumor immunity. PARPi, ATRi, or CHK1i-induced DSBs generate cytosolic dsDNA fragments, which activate the cGAS-STING innate immune pathway to initiate the IFN-γ response. This innate immune response upregulates chemokines, such like CCL5 or CXCL10, to enhance T cell recruitment. Moreover, PD-L1 expression is upregulated by IFN-γ that may lead to T cell exhaustion, an effect that can be abrogated using PD-1 or PD-L1 antibodies.
